MNXR104030: Riboflavin transport in via proton symport

Reaction: PMF (MNXM01) [side 1] + riboflavin (MNXM270) [side 1] = PMF (MNXM01) [side 2] + riboflavin (MNXM270) [side 2]
Mass and charge balanced. Transport between compartments.

The same reaction in each source database:
- BiGG RIBFLVt2 (Riboflavin transport in via proton symport): H+ [cytosol] + Riboflavin C17H20N4O6 [cytosol] = H+ [extracellular] + Riboflavin C17H20N4O6 [extracellular]
- ModelSEED rxn05645 (riboflavin transport in via proton symport; RIBFLVt2; riboflavin transport in/out via proton symport): H+ [outside] + Riboflavin [outside] = H+ [inside] + Riboflavin [inside]
- VMH RIBFLVt2: h [extracellular] + Riboflavin [extracellular] => h [cytosol] + Riboflavin [cytosol]
- VMH RIBFLVt2pp: h [periplasm] + Riboflavin [periplasm] => h [cytosol] + Riboflavin [cytosol]
- VMH RIBFLVt2r: h [extracellular] + Riboflavin [extracellular] => h [cytosol] + Riboflavin [cytosol]
- VMH RIBFLVt2rpp: h [periplasm] + Riboflavin [periplasm] => h [cytosol] + Riboflavin [cytosol]
